Relations of Homo sapiens FAM149B1 in Comparative Toxicogenomics Database, through Pathway Commons

FAM149B1 is affected by 4,4'-sulfonyldiphenol [PMID 31601247]; 5-aza-2'-deoxycytidine [PMID 19194470]; Arsenic [PMID 21291286]; Enterolactone [PMID 19167446]; N(alpha)-methyl-L-tryptophan [PMID 31054353]; Resveratrol [PMID 19167446]; benzo[a]pyrene [PMID 26238291]; bisphenol A [PMID 25181051, 29275510]; carbamazepine [PMID 25979313]; cobalt dichloride [PMID 19376846]; coumestrol [PMID 19167446]; crocidolite asbestos [PMID 25351596]; dicrotophos [PMID 28302478]; doxorubicin [PMID 29803840]; ethyl methanesulfonate [PMID 23649840]; methyl methanesulfonate [PMID 23649840, 26011545]; methylmercury chloride [PMID 28001369]; methylparaben [PMID 31745603]; potassium chromate [PMID 22714537]; ribonucleotide; silicon dioxide [PMID 25351596]; sodium arsenite [PMID 28595984, 34032870]; trichostatin A [PMID 24935251]; valproic acid [PMID 23179753].